Pathway figure: Images of the antithrombotic system
Paper: Relationship Between COVID-19 and Retinal Vein Occlusions. Tetsuya Muto, et al. J Ophthalmol. 2025;2025(NA). PMC12500366, F1
Possible Homo sapiens genes, matched automatically to the figure's text: ACE2, ADAMTS13, TFPI, VWF, PLG

Caption: (a) Images of the antithrombotic system. The vascular endothelium has three antithrombotic systems for the most part. Antiplatelet action and vasodilator action: angiotensin II is resolved by angiotensin-converting enzyme 2 and produces angiotensin-converting enzymes 1–7. Angiotensin-converting enzymes 1–7 activate nitrogen monoxide and prostaglandin I2. Anticoagulant action: glycocalyx sprouts on the vascular endothelium. The anticoagulant action increases after antithrombin, a plasma protein and tissue factor pathway inhibitor, is combined with heparan sulfate on the vascular endothelial cell surface. Thrombomodulin shows an anticoagulant action through the activation of protein C. Fibrinolytic action: endothelial cells activate fibrinolysis by releasing the tissue plasminogen activator. (b) Once vascular endothelial cells are infected by SARS-CoV-2, their Weibel–Palade bodies (WPBs) release von Willebrand factor (VWF). VWF assembles into unusually large multimers composed of > 200 molecules. Under normal conditions, these multimers are rapidly cleaved by ADAMTS13. However, due to the disrupted balance between VWF and ADAMTS13 in SARS-CoV-2 infection, the excessively large VWF multimers are not efficiently cleaved to the appropriate size, thereby facilitating thrombin formation
